MNXR202178: reaction in the MetaNetX namespace

Reaction: S-adenosyl-L-homocysteine (MNXM1102167) + (E)-4-coumaric acid methyl ester (MNXM1106863) = S-adenosyl-L-methionine (MNXM1363767) + (E)-4-coumarate (MNXM1370019)
Mass and charge balanced.
Compounds:
- S-adenosyl-L-homocysteine (MNXM1102167; chebi:57856), C14H20N6O5S, charge 0, SMILES NC1=NC=NC2=C1N=CN2[C@@H]1O[C@H](CSCC[C@H]([NH3+])C(=O)[O-])[C@@H](O)[C@H]1O
- (E)-4-coumaric acid methyl ester (MNXM1106863; chebi:194094), C10H10O3, charge 0, SMILES COC(=O)/C=C/C1=CC=C(O)C=C1
- S-adenosyl-L-methionine (MNXM1363767; chebi:59789), C15H23N6O5S, charge 1, SMILES C[S+](CC[C@H]([NH3+])C(=O)[O-])C[C@H]1O[C@@H](N2C=NC3=C2N=CN=C3N)[C@H](O)[C@@H]1O
- (E)-4-coumarate (MNXM1370019; chebi:12876), C9H7O3, charge -1, SMILES O=C([O-])/C=C/C1=CC=C(O)C=C1

The same reaction in each source database:
- Rhea 74879: (E)-4-coumarate + S-adenosyl-L-methionine = (E)-4-coumaric acid methyl ester + S-adenosyl-L-homocysteine
